Extrafollicular (EF) pathway for the generation of autoreactive plasma cells (PCs) in systemic lupus erythematosus
Plasma Cell Differentiation Pathways in Systemic Lupus Erythematosus. Susan Malkiel, et al. Front Immunol. 2018;9:427. PMC5845388, Figure 4

The extrafollicular (EF) pathway for the generation of autoreactive plasma cells (PCs) in systemic lupus erythematosus. Shown here are the potential mechanisms that can contribute to enhanced extrafollicular PC responses. These include (1) expansion of marginal zone (MZ) B cells, which often exhibit autoreactive receptors; (2) increased Toll-like receptor (TLR) signaling, which can directly activate B cells (B cell-intrinsic) or can enhance Th responses through their effect on dendritic cells (B cell-extrinsic); (3) B cell hyperresponsiveness, which can affect the activation of follicular B cells; (4) increased class switch recombination which can lead to more pathogenic IgG autoantibodies; (5) somatic hypermutation which can lead to affinity maturation of autoreactive PCs; and (6) increased PC survival.
